GSN (gelsolin)
Homo sapiens, PhosphoSitePlus regulatory sites

Protein type: Actin-binding; Motility/polarity/chemotaxis; Nuclear receptor co-regulator; Secreted; Secreted, signal peptide
UniProt: P06396-3

Modified sites with a known effect (1):
- Y438 phosphorylation: GDSYIILyNYRHGGR | domain Gelsolin | function: protein stabilization; activity, inhibited | process: cell motility, induced; cytoskeletal reorganization | PMID 23791551
